5-Methylthioadenosine (cpd00147) in ModelSEED biochemistry

formula C11H15N5O3S, charge 0, mass 297.0; SMILES CSC[C@H]1O[C@@H](n2cnc3c(N)ncnc32)[C@H](O)[C@@H]1O; InChIKey WUUGFSXJNOTRMR-IOSLPCCCSA-N

Synonyms: 5'-Deoxy-5'-(methylthio)adenosine; 5'-Methylthioadenosine; 5'-S-methyl-5'-thioadenosine; 5'-deoxy-5'-(methylsulfanyl)adenosine; 5'-deoxy-5'-(methylthio)adenosine; 5'-methylthioadenosine; 9-(5-S-methyl-5-thio-beta-D-ribofuranosyl)-9H-purin-6-amine; S-methyl-5'-thioadenosine

KEGG C00170; MetaCyc 5-METHYLTHIOADENOSINE; ChEBI 17509; BiGG 5mta

Formed in:
- 3 S-Adenosyl-L-methionine <=> 4 H+ + 3 5-Methylthioadenosine + Nicotianamine (rxn00055, EC 2.5.1.43)
- H2O + S-Adenosyl-L-methionine <=> H+ + 5-Methylthioadenosine + L-Homoserine (rxn00125, EC 3.3.1.2)
- S-Adenosyl-L-methionine <=> H+ + 5-Methylthioadenosine + 1-Aminocyclopropane-1-carboxylate (rxn00128, EC 4.4.1.14)
- S-Adenosyl-L-methionine <=> 5-Methylthioadenosine + 2-Aminobutan-4-olide (rxn00129, EC 2.5.1.4)
- Putrescine + S-Adenosylmethioninamine => H+ + 5-Methylthioadenosine + Spermidine (rxn01406, EC 2.5.1.16)
- Spermidine + S-Adenosylmethioninamine => H+ + 5-Methylthioadenosine + Spermine (rxn02061, EC 2.5.1.16, 2.5.1.22)
- 1,3-Propanediamine + S-Adenosylmethioninamine => 2 H+ + 5-Methylthioadenosine + Bis(3-aminopropyl)amine (rxn02343, EC 2.5.1.23)
- S-Adenosyl-L-methionine + N6-Dimethylallyladenine => 5-Methylthioadenosine + Discadenine (rxn02645, EC 2.5.1.24)
- S-Adenosyl-L-methionine + tRNA uridine <=> H+ + 5-Methylthioadenosine + tRNA 3-(3-amino-3-carboxypropyl)-uridine (rxn06297, EC 2.5.1.25)
- S-Adenosyl-L-methionine + Nocardicin E <=> H+ + 5-Methylthioadenosine + Isonocardicin A (rxn06304, EC 2.5.1.38)
- Putrescine + decarboxy-S-adenosyl-L-methionine <=> 5-Methylthioadenosine + Spermidine (rxn11084)
- S-Adenosylmethioninamine + Cadaverine => H+ + 5-Methylthioadenosine + Aminopropylcadaverine (rxn12049, EC 2.5.1.16)
- S-Adenosyl-L-methionine + Putrescine => CO2 + 5-Methylthioadenosine + Spermidine (rxn13085)
- 5-Methylthioadenosine [inside] <=> 5-Methylthioadenosine [outside] (rxn13799)
- S-Adenosyl-L-methionine + 3-oxododecanoyl-acp <=> H+ + 5-Methylthioadenosine + ACP + N-(3-oxo-dodecanoyl)-L-homoserine lactone (rxn13855, EC 2.3.1.184)
- S-Adenosyl-L-methionine + Butyryl-ACP <=> H+ + 5-Methylthioadenosine + N-Butyryl-L-homoserine lactone + ACP (rxn13860, EC 2.3.1.184)
- S-Adenosyl-L-methionine + Acyl-[acyl-carrier protein] <=> 5-Methylthioadenosine + ACP + N-Acyl-L-homoserine lactone (rxn14374, EC 2.3.1.184)
- S-Adenosyl-L-methionine <=> 5-Methylthioadenosine + L-Homoserine lactone (rxn15017, EC 2.5.1.4)
- S-Adenosyl-L-methionine + 1,2-Diacyl-sn-glycerol <=> H+ + 5-Methylthioadenosine + Diacylglycerylhomoserine (rxn15942)
- Spermidine + S-Adenosylmethioninamine => 2 H+ + 5-Methylthioadenosine + Thermospermine (rxn16372, EC 2.5.1.79)
- S-Adenosyl-L-methionine + Acyl-[acyl-carrier protein] <=> 5-Methylthioadenosine + ACP + Acyl-homoserine-lactones (rxn17470, EC 2.3.1.184)
- S-Adenosyl-L-methionine + tRNA-uridines <=> H+ + 5-Methylthioadenosine + CPD-8539 (rxn17639, EC 2.5.1.25)
- S-Adenosyl-L-methionine + 3-oxooctanoyl-acp <=> H+ + 5-Methylthioadenosine + OOHL + ACP (rxn20811, EC 2.3.1.184)
- S-Adenosyl-L-methionine + 3-Oxohexanoyl-[acp] <=> H+ + 5-Methylthioadenosine + N-(3-Oxohexanoyl)homoserine lactone + ACP (rxn20812, EC 2.3.1.184)
- S-Adenosyl-L-methionine + Octanoyl-ACP <=> H+ + 5-Methylthioadenosine + ACP + AI-1-2 (Vibrio fischeri) (rxn20813, EC 2.3.1.184)
- S-Adenosyl-L-methionine + Beta-3-hydroxybutyryl-ACPs <=> H+ + 5-Methylthioadenosine + ACP + AI-1 (Vibrio harveyi) (rxn20814, EC 2.3.1.184)
- S-Adenosyl-L-methionine + eEF-2-Histidines <=> 2 H+ + 5-Methylthioadenosine + 2-(3-Carboxy-3-aminopropyl)-L-histidine (rxn21736, EC 2.5.1.108)
- S-Adenosyl-L-methionine + 1,2-Diacyl-sn-glycerol <=> H+ + 5-Methylthioadenosine + Diacylglycerolhomoserines (rxn22792)
- Agmatine + S-Adenosylmethioninamine <=> H+ + 5-Methylthioadenosine + N1-aminopropylagmatine (rxn22960, EC 2.5.1.-, 2.5.1.104)
- S-Adenosyl-L-methionine + 1,2-Diacyl-sn-glycerol (1-hexadecanoyl,2-(11Z)-octadecenoyl, 16:0/18:1(11Z)) <=> H+ + 5-Methylthioadenosine + diacylglycerolhomoserine (16:0/18:1(11Z)) (rxn34841)
- S-Adenosyl-L-methionine + 1,2-Diacyl-sn-glycerol (1-hexadecanoyl,2-(9Z)-octadecenoyl, 16:0/18:1(9Z)) <=> H+ + 5-Methylthioadenosine + diacylglycerolhomoserine (16:0/18:1(9Z)) (rxn34842)
- S-Adenosyl-L-methionine + 1,2-Diacyl-sn-glycerol (1,2-di-(11Z)-octadecenoyl, 18:1(11Z)/18:1(11Z)) <=> H+ + 5-Methylthioadenosine + diacylglycerolhomoserine (18:1(11Z)/18:1(11Z)) (rxn34843)
- S-Adenosyl-L-methionine + 1,2-Diacyl-sn-glycerol (1-(11Z)-octadecenoyl,2-(9Z)-octadecenoyl, 18:1(11Z)/18:1(9Z)) <=> H+ + 5-Methylthioadenosine + diacylglycerolhomoserine (18:1(11Z)/18:1(9Z)) (rxn34844)
- S-Adenosyl-L-methionine + 1,2-Diacyl-sn-glycerol (1-(9Z)-octadecenoyl,2-(11Z)-octadecenoyl, 18:1(9Z)/18:1(11Z)) <=> H+ + 5-Methylthioadenosine + diacylglycerolhomoserine (18:1(9Z)/18:1(11Z)) (rxn34845)
- S-Adenosyl-L-methionine + 1,2-Diacyl-sn-glycerol (1,2-di-(9Z)-octadecenoyl, 18:1(9Z)/18:1(9Z)) <=> H+ + 5-Methylthioadenosine + diacylglycerolhomoserine (18:1(9Z)/18:1(9Z)) (rxn34846)
- S-Adenosyl-L-methionine + Protein histidine <=> H+ + 5-Methylthioadenosine + 2-(3-Carboxy-3-aminopropyl)-L-histidine (rxn40249, EC 2.5.1.108)
- S-Adenosyl-L-methionine + Isovaleryl-CoA => CoA + H+ + 5-Methylthioadenosine + N-Isovaleryl-L-homoserine lactone (rxn40302, EC 2.3.1.228)
- S-Adenosyl-L-methionine + 4-Coumaroyl-CoA => CoA + H+ + 5-Methylthioadenosine + N-(4-Coumaroyl)-L-homoserine lactone (rxn40305, EC 2.3.1.229)
- S-Adenosyl-L-methionine + 4-Demethylwyosine in tRNA(Phe) <=> H+ + 5-Methylthioadenosine + 7-[(3S)-3-Amino-3-carboxypropyl]-4-demethylwyosine in tRNA(Phe) (rxn40361, EC 2.5.1.114)
- S-Adenosylmethioninamine + Bis(3-aminopropyl)amine => H+ + 5-Methylthioadenosine + 1,5,9,13-tetraazatridecane (rxn40871, EC 2.5.1.126)
- Spermidine + S-Adenosylmethioninamine <=> 2 H+ + 5-Methylthioadenosine + N4-aminopropylspermidine (rxn40959)
- S-Adenosyl-L-methionine + tRNAPhe-Containing-4-demethylwyosine-37 <=> H+ + 5-Methylthioadenosine + yW-86 (rxn41369, EC 2.5.1.114)
- S-Adenosyl-L-methionine + L-Histidine <=> H+ + 5-Methylthioadenosine + (2S)-2-amino-4-{[(1S)-1-carboxy-2-(1H-imidazol-4-yl)ethyl]amino}butanoate (rxn43293)
- S-Adenosyl-L-methionine + 16S-rRNA-uracil1498 <=> H+ + 5-Methylthioadenosine + CPD-8539 (rxn43518, EC 2.5.1.25)
- S-Adenosyl-L-methionine + Nocardicin F <=> H+ + 5-Methylthioadenosine + Isonocardicin A (rxn44217, EC 2.5.1.38)
- S-Adenosyl-L-methionine + Nocardicin G <=> 5-Methylthioadenosine + Isonocardicin C (rxn44697)
- S-Adenosyl-L-methionine + D-Histidine <=> H+ + 5-Methylthioadenosine + (2S)-2-amino-4-{[(1R)-1-carboxy-2-(1H-imidazol-4-yl)ethyl]amino}butanoate (rxn44821, EC 2.5.1.cg)
- Spermidine + 2 S-Adenosylmethioninamine <=> 2 H+ + 2 5-Methylthioadenosine + N4-bis(aminopropyl)spermidine (rxn45494, EC 2.5.1.128)
- S-Adenosylmethioninamine + 1,5,9,13-tetraazatridecane => H+ + 5-Methylthioadenosine + N-(3-aminopropyl)-N'-(3-((3-aminopropyl)amino)propyl)-1,3-propanediamine (rxn46744, EC 2.5.1.127)
- S-Adenosyl-L-methionine + Decanoyl-CoA => CoA + CO2 + H+ + 5-Methylthioadenosine + 3-aminotridec-2-en-4-one (rxn48554)
- S-Adenosyl-L-methionine + Long-Chain-Acyl-ACPs <=> H+ + 5-Methylthioadenosine + ACP + N-Acyl-L-homoserine lactone (rxn48597)
- S-Adenosyl-L-methionine + 16S-rRNA-uracil1498 <=> H+ + 5-Methylthioadenosine + 3-[(3S)-3-amino-3-carboxypropyl]uridine(47) in tRNA(Phe) (rxn48744)
- S-Adenosyl-L-methionine + N6-Dimethylallyladenine <=> 5-Methylthioadenosine + discadenine (rxn49287)
- S-Adenosyl-L-methionine + 4-demethylwyosine(37) in tRNA(Phe) <=> H+ + 5-Methylthioadenosine + 4-demethyl-7-[(3S)-3-amino-3-carboxypropyl]wyosine(37) in tRNA(Phe) (rxn50498)
- S-Adenosyl-L-methionine + L-histidyl-[translation elongation factor 2] <=> H+ + 5-Methylthioadenosine + 2-[(3S)-amino-3-carboxypropyl]-L-histidyl-[translation elongation factor 2] (rxn50545)
- S-Adenosyl-L-methionine + 4-coumaroyl-CoA => CoA + H+ + 5-Methylthioadenosine + N-(4-coumaroyl)-L-homoserine lactone (rxn50663)
- Spermine + S-Adenosylmethioninamine <=> 2 H+ + 5-Methylthioadenosine + N(4)-aminopropylspermine (rxn51617)
- S-Adenosyl-L-methionine + a uridine in tRNA <=> H+ + 5-Methylthioadenosine + a 3-[(3S)-3-amino-3-carboxypropyl]uridine in tRNA (rxn55255)
- S-Adenosyl-L-methionine + N(1)-methylpseudouridine(1248) in human 18S rRNA <=> H+ + 5-Methylthioadenosine + N(1)-methyl-N(3)-[(3S)-3-amino-3-carboxypropyl]pseudouridine(1248) in human 18S rRNA (rxn55433)
- S-Adenosyl-L-methionine + an N(1)-methylpseudouridine in 16S/18S rRNA <=> H+ + 5-Methylthioadenosine + N(1)-methyl-N(3)[(3S)-3-amino-3-carboxypropyl]pseudouridine in 16S/18S rRNA (rxn55434)
- S-Adenosyl-L-methionine + N(1)-methylpseudouridine(1191) in yeast 18S rRNA <=> H+ + 5-Methylthioadenosine + N(1)-methyl-N(3)-[(3S)-3-amino-3-carboxypropyl]pseudouridine(1191) in yeast 18S rRNA (rxn55435)
- S-Adenosyl-L-methionine + microcin C intermediate 4 <=> 5-Methylthioadenosine + microcin C intermediate 5 (rxn57356)
- myristoyl-D-asparaginyl-butan-2-aminyl-malonyl-SAM-[ClbH non-ribosomal peptide synthase] <=> H+ + 5-Methylthioadenosine + myristoyl-D-asparaginyl-butan-2-aminyl-malonyl-1-aminocyclopropane-1-carboxyl-[ClbH non-ribosomal peptide synthase] (rxn57530)
- S-Adenosyl-L-methionine + 18S-rRNA-N1-methylpseudouridine-1191 <=> H+ + 5-Methylthioadenosine + an N1-methyl-N3-aminocarboxypropyl-pseudouridine in 18S rRNA (rxn59930)
- S-Adenosyl-L-methionine + 18S-rRNA-N1-methylpseudouridine-1191 <=> H+ + 5-Methylthioadenosine + an N1-methyl-N3-aminocarboxypropyl-pseudouridine in rRNA (rxn60081)
Consumed in:
- H2O + 5-Methylthioadenosine <=> Adenine + 5-Methylthio-D-ribose (rxn01021, EC 3.2.2.16, 3.2.2.9)
- Phosphate + 5-Methylthioadenosine <=> Adenine + methylthioribose-1-phosphate (rxn01022, EC 2.4.2.28)
- H2O + H+ + 5-Methylthioadenosine => NH3 + 5'-S-Methyl-5'-thioinosine (rxn16503, EC 3.5.4.31)
- Phosphate + H+ + 5-Methylthioadenosine <=> Adenine + 5-Methylthio-5-deoxy-D-ribose 1-phosphate (rxn30079)
- 5-Methylthioadenosine + N4-bis(aminopropyl)spermidine => S-Adenosylmethioninamine + N4-aminopropylspermidine (rxn46824)